Pathway figure: EA inhibited the activation of NLRP3 inflammasome to improve cognitive impairment
Paper: Electroacupuncture Improves Cognitive Function in Senescence-Accelerated P8 (SAMP8) Mice via the NLRP3/Caspase-1 Pathway. Zhitao Hou, et al. Neural Plast. 2020;2020:8853720. PMC7657681, F7
Text mining of the figure suggests these Homo sapiens genes: CPA1, PYCARD, RPL18

Caption: EA inhibited the activation of NLRP3 inflammasome to improve cognitive impairment. The attenuation of NLRP3 inflammasome activation ultimately reduced IL-1β, IL-18, and GSDM-D expressions and attenuated the inflammatory response of the hippocampus, thereby inhibiting hippocampal pyroptosis to improve cognitive impairment in SAMP8 mice.
